Drug: Methohexital sodium (USP)
KEGG drug D00712
Also called: Brevital sodium (TN)

Properties:
  Formula: C14H17N2O3. Na
  Exact mass: 284.1137
  Mol weight: 284.29

Efficacy:
  Anesthetic (intravenous), Sedative-hypnotic

Targets:
  GABRA1

Pathways of the targets:
  Neuroactive ligand-receptor interaction (hsa04080)

Class:
  Neuropsychiatric agent
  DG01837  Barbiturate sedative-hypnotics
  DG02030  Anesthetics
  DG02027  General anesthetics
  DG02025  Barbiturate anesthetics

Classification:
  Anatomical Therapeutic Chemical (ATC) classification > N NERVOUS SYSTEM > N01 ANESTHETICS > N01A ANESTHETICS, GENERAL > N01AF Barbiturates, plain > N01AF01 Methohexital
  Anatomical Therapeutic Chemical (ATC) classification > N NERVOUS SYSTEM > N05 PSYCHOLEPTICS > N05C HYPNOTICS AND SEDATIVES > N05CA Barbiturates, plain > N05CA15 Methohexital
  Drug groups > Neuropsychiatric agent > DG01837  Barbiturate sedative-hypnotics > DG00789  Methohexital
  Drug groups > Neuropsychiatric agent > DG02030  Anesthetics > DG02027  General anesthetics > DG02025  Barbiturate anesthetics > DG00789  Methohexital
  Target-based classification of drugs > Ion channels > Ligand-gated ion channels > GABA (ionotropic) > GABRA1

Comment:
  Barbiturates
  ATC code: N01AF01 N05CA15
  Chemical structure group: DG00789
  Product (DG00789): D00712<US>

Cross-references:
  CAS: 309-36-4
  PubChem: 7847777
  ChEBI: 6834
  LigandBox: D00712
  J-GLOBAL: J93.454B
